Organisms with evidence: Arabidopsis thaliana, Mentha x piperita, Hevea brasiliensis
Source: PlantCyc 17.0

Reaction steps:
1. prenyl pyrophosphate + 3-methylbut-3-en-1-yl pyrophosphate => geranyl pyrophosphate + pyrophosphate (EC 2.5.1.1)
   enzyme: dimethylallyltranstransferase [Arabidopsis thaliana], encoded by FPS1 (AT5G47770); evidence: PMID 8631820, 7858223. Note: The Arabidopsis thaliana gene FPS1 was shown to complement the mutant phenotype of the Saccharomyces cerevisiae mutant strain CC25 which bears a leaky mutation (erg20) preventing the condensation of GPP with IPP to form FPP, resulting in a lethal phenotype. The complementation experiment therefore demonstrates the ability of FPS to catalyze the conversion of GPP into FPP. Moreover, the Arabidopsis gene was also able to complement another S. cerevisiae mutant strain (DD163) where the FPP synthase gene was fully disrupted, showing that the FPS1 catalyzes both IPP condensation steps.
   enzyme: geranylpyrophosphate synthase [Arabidopsis thaliana], encoded by GPPS (AT2G34630); evidence: PMID 11069698. Note: The Arabidopsis thaliana protein encoded by the GPPS gene was expressed in E. coli. Extracts of the bacteria recombinantly expressing the heterologous protein were shown to catalyze the condensation of DMAPP and IPP into GPP. The protein fused to the reporter GFP was shown to localize in the chloroplasts of Arabidopsis leaves. The enzyme was not able to accept any other allylic diphosphate substrates (GPP, FPP, GGPP) for prenyl condensation.
   enzyme: geranyl pyrophosphate synthase [Capsicum annuum], encoded by GGPS1-C; located in plastid; evidence: PMID 1303794, 7888631. Note: The enzyme was isolated by affinity chromatography and purified to homogeneity from Capsicum chromoplasts. It is a homodimeric enzyme. In chromoplasts, this protein behaves as an integral component of the phytoene synthase complex involved in superpathway of carotenoid biosynthesis in plants. The enzyme is devoid of isopentenyl pyrophosphate isomerase activity.
   enzyme: Z,Z-farnesyl pyrophosphate synthase [Solanum habrochaites], encoded by zFPS; evidence: PMID 19155349. Note: A cDNA clone was isolated from the glandular trichomes of Wild tomato Solanum habrochaites. The cDNA encodes a protein that can catalyze the conversion of 3-methylbut-3-en-1-yl pyrophosphate and prenyl pyrophosphate into (2Z,6Z)-farnesyl pyrophosphate. This gene bears homology to kaurene synthases and co-segrgates with SBS (santalene and bergamotene synthase). It is specifically expressed in the trichomes.
   enzyme: geranyl diphosphate synthase [Clarkia breweri], encoded by G-15940; evidence: PMID 11848932, 15031409. Note: GPP synthase (GPPS) catalyzes the synthesis of the C10 monoterpene geranyl diphosphate (GPP) from the C5 compounds isopentenyl diphosphate and dimethylallyl diphosphate. Clarkia breweri has a floral scent rich in monoterpenes and possesses a heterodimeric GPPS similar to the one reported from Mentha x piperita (peppermint). A cDNA encoding the small subunit of the enzyme was isolated from Clarkia breweri and shown to have 45% amino acid sequence identity to the Mentha x piperita GPPS small subunit. The Clarkia breweri small subunit was coexpressed with the large subunit from Mentha x piperita and had geranyl diphosphate synthase activity.
   enzyme: geranyl pyrophosphate synthase [Hevea brasiliensis], encoded by hbgg; evidence: PMID 12531482. Note: A cDNA of Hevea brasiliensis (hggp) was shown to encode for a protein with geranylgeranyl diphosphate synthase activity (GGPP synthase). The protein, expressed in E.coli and purified, has a broad pH profile with a wide optimum range around 8-9. The enzyme is inactive when assayed in metal-free buffer, and the activity is recovered upon addition of Mg2+ or Mn2+ to the reaction mixture (optima: 5 mM and 0.1 mM, respectively). The enzyme is predicted to be targeted to the chloroplast although this assertion has not been experimentally verified.
   enzyme: geranyl pyrophosphate synthase [Mentha x piperita], gene not recorded; inhibited by alendronate, pamidronate, zoledronate (competitive), herbicide 14A, minodronate (competitive), risedronate; evidence: PMID 11733504, 10557273, 14725857. Note: A protein complex with geranylpyrophosphate synthase (GPPS) activity isolated from peppermint (Mentha x piperita) is composed of two subunits: a large subunit resembling geranylgeranyl pyrophosphate synthases, and a small subunit that does not resemble any known prenyltransferases. Neither subunit is active in prenyltransfer catalysis when expressed alone ). The complex was inactive with GPP or farnesyl pyrophosphate (FPP) as cosubstrates and was therefore devoid of FPP and GGPP synthase activity. Although the complex was initially characterized as a heterodimer, a recent study has shown that most (~ 70%) of the catalytic activity coelutes with a heterotetramer (dimer of the heterodimeric form) whilst the heterodimer accounts for the remaining activity (~ 30%). A number of hybrid complexes were generated using the small subunit of GPPS with geranylgeranyldiphosphate synthases from Taxus Canadensis and Abies grandis (which normally forms homodimers). In both cases, the presence of the GPPS small subunit conferred the ability to the hybrid complexes to catalyze mostly the production of GPP from DMAPP and IPP, suggesting that the small subunit serves to bind to and constrict the GGPPS active site cavity, thereby restricting the ability to conduct elongation beyond the C10 stage.
   enzyme: dimethylallyltranstransferase [Artemisia annua], encoded by FPS1. Note: Catalyzes the sequential condensation of isopentenyl pyrophosphate with dimethylallyl pyrophosphate to form geranylpyrophosphate which leads to the final product farnesyl pyrophosphate.
   enzyme: dimethylallyltranstransferase [Arabidopsis thaliana], encoded by FPS2 (AT4G17190); evidence: PMID 8631820

Genes (7): FPS1, GPPS, GGPS1-C, zFPS, G-15940, hbgg, FPS2

Pathway name: geranyl pyrophosphate biosynthesis

Identifier: PWY-5122
Pathway class: All-trans Polyprenyl Diphosphate Biosynthesis
Linked pathways: geranyl pyrophosphate -> monoterpene biosynthesis -> menthol biosynthesis -> oleoresin monoterpene volatiles biosynthesis -> secologanin and strictosidine biosynthesis
Expected taxonomic range: Bacteria; Eukaryota
References: PMID 11069698, 10557273, 14725857

Summary:
General Information: geranyl pyrophosphate (geranyl pyrophosphate, GPP) is the universal precursor of several classes of compounds, including the monoterpenes, a diverse group of compounds crucial for numerous biological roles. In plants monoterpenes are involved in defence against herbivores and pathogens, allelopathic interactions and pollination. Monoterpenes are also amongst the most important constituents of flavorings and fragrances for human consumption and can serve as therapeutic agents in human medicine (for review see [PMID 11069698]). GPP is produced by geranyl pyrophosphate synthases which catalyze the condensation of 3-methylbut-3-en-1-yl pyrophosphate (isopentenyl pyrophosphate, IPP) with prenyl pyrophosphate (dimethylallyl pyrophosphate, DMAPP) following a head-to-tail mechanism. In plants GPP is synthesized in plastids; IPP and DMAPP originate from the methylerythritol phosphate pathway I.
